Pathway figure: Exploring Toxins for Hunting SARS-CoV-2 Main Protease Inhibitors: Molecular Docking, Molecular Dynamics, Pharmacokinetic Properties, and Reactome Study
Paper: Exploring Toxins for Hunting SARS-CoV-2 Main Protease Inhibitors: Molecular Docking, Molecular Dynamics, Pharmacokinetic Properties, and Reactome Study. Mahmoud A. A. Ibrahim, et al. Pharmaceuticals (Basel). 2022 Feb;15(2):153. PMC8875976, F12

Caption: Graphic representation of the Interleukin-4 and Interleukin-13 signaling Reactome pathway influenced as a response to philanthotoxin (T3D2489) in the human genome.
